11a-hydroxytetracycline-6,12-hemiketal (cpd32152) in ModelSEED biochemistry

formula C22H24N2O9, charge 0, mass 460.44; SMILES C[NH+](C)[C@@H]1C([O-])=C(C(N)=O)C(=O)[C@]2(O)[C@H]1C[C@H]1[C@]3(O)C(=O)c4c(O)cccc4[C@@]1(C)O[C@@]32O; InChIKey BDCHTYUVFJJQAJ-VBHUKWEBSA-N

MetaCyc CPD-19253

Formed in:
- 11a-hydroxytetracycline <=> 11a-hydroxytetracycline-6,12-hemiketal (rxn45493)
Consumed in:
- 11a-hydroxytetracycline-6,12-hemiketal <=> UNKNOWN (rxn40773)